Organism: Homo sapiens

Regulation collected from pathway and interaction resources:
- MAP3K1 (Mitogen-activated protein kinase kinase kinase 1) acts on [this gene product] [PhosphoPoint, SPIKE; PMID 14743216, 17145710]
- MAP3K14 (Mitogen-activated protein kinase kinase kinase 14) acts on [this gene product] [PhosphoPoint, SPIKE; PMID 14743216, 17145710]
- Signalling regulators without a cited paper, each activates [this gene product]: EIF5B, EIF6 [Wang]
- Binding partners, no direction known: RPL11 [HINT, Wang; PMID 33961781, 35271311]; RPL27A [HINT, Wang; PMID 23636399, 25901680, 25957688, 27665925, 29143818, 31080011, 31160784, 32268098, 32601485, 32669547, 32680882, 32687489, 33009412, 33479117, 35674491, 36259929, 36302773, 36909531, 37020024, 37410842, 37491604, 37992713, 38227611, 38383785, 38383789]; RPL28 [HINT, Wang; PMID 23636399, 25901680, 25957688, 27665925, 29143818, 31080011, 31160784, 32268098, 32601485, 32669547, 32680882, 32687489, 33009412, 33479117, 33961781, 35674491, 36259929, 36302773, 36909531, 37020024, 37410842, 37491604, 37992713, 38227611, 38383785, 38383789]; RPL29 [HINT, Wang; PMID 23636399, 25901680, 25957688, 29143818, 31080011, 31160784, 32268098, 32601485, 32669547, 32680882, 32687489, 33009412, 33479117, 35674491, 36259929, 36302773, 36909531, 37020024, 37410842, 37491604, 37992713, 38227611, 38383785, 38383789]; RPL4 [HINT, IntAct, Wang; PMID 23636399, 25901680, 25957688, 27665925, 29143818, 31080011, 31160784, 32268098, 32601485, 32669547, 32680882, 32687489, 33009412, 33479117, 33961781, 35271311, 35674491, 36259929, 36302773, 36909531, 37020024, 37410842, 37491604, 37992713, 38227611, 38383785, 38383789, 30021884]; RPL7 [HINT, Wang; PMID 23636399, 25901680, 25957688, 27665925, 29143818, 31080011, 31160784, 32268098, 32601485, 32669547, 32680882, 32687489, 33009412, 33479117, 35674491, 36259929, 36302773, 36909531, 37020024, 37410842, 37491604, 37992713, 38227611, 38383785, 38383789]

Intercellular roles and location: intracellular

Target: RPL18
Identifier: Q07020
Protein name: Large ribosomal subunit protein eL18